Regulon: LFY regulon (part 7 of 7)
Species: Arabidopsis thaliana
Database: PlantRegMap
Regulator gene: AT5G61850, floral meristem identity control protein LEAFY (LFY)

- AT5G38730, Tetratricopeptide repeat (TPR)-like superfamily protein: ChIP-seq (seedling)
- AUG5 (AT5G38880), HAUS augmin-like complex subunit: ChIP-seq (seedling)
- AT5G38890, Nucleic acid-binding, OB-fold-like protein: ChIP-seq (seedling)
- UDG4 (AT5G39320), UDP-glucose 6-dehydrogenase family protein: ChIP-seq (seedling)
- DAU2 (AT5G39650), transmembrane protein, putative (DUF679): ChIP-seq (seedling)
- CDF2 (AT5G39660), cycling DOF factor 2: ChIP-seq (seedling)
- PRE1 (AT5G39860), basic helix-loop-helix (bHLH) DNA-binding family protein: ChIP-seq (seedling)
- AT5G39895, tRNA-Ala: ChIP-seq (seedling)
- AT5G39940, FAD/NAD(P)-binding oxidoreductase family protein: ChIP-seq (seedling)
- AT5G40000, P-loop containing nucleoside triphosphate hydrolases superfamily protein: ChIP-seq (seedling)
- AT5G40030, Protein kinase superfamily protein: ChIP-seq (seedling)
- AT5G40190, RNA ligase/cyclic nucleotide phosphodiesterase family protein: ChIP-seq (seedling)
- DEG9 (AT5G40200), DegP protease 9: ChIP-seq (seedling)
- AT5G40250, RING/U-box superfamily protein: ChIP-seq (seedling)
- U6acat (AT5G40395), ncRNA: ChIP-seq (seedling)
- AT5G40400, Pentatricopeptide repeat (PPR) superfamily protein: ChIP-seq (seedling)
- AT5G40460, cyclin-dependent kinase inhibitor SMR3-like protein: ChIP-seq (seedling)
- EMB3012 (AT5G40480), embryo defective 3012: ChIP-seq (seedling)
- PBB2 (AT5G40580), 20S proteasome beta subunit PBB2: ChIP-seq (seedling)
- AT5G40645, RPM1-interacting protein 4 (RIN4) family protein: ChIP-seq (seedling)
- SDH2-2 (AT5G40650), succinate dehydrogenase 2-2: ChIP-seq (seedling)
- AUG6 (AT5G40740), HAUS augmin-like complex subunit: ChIP-seq (seedling)
- NRPB12 (AT5G41010), DNA directed RNA polymerase, 7 kDa subunit: ChIP-seq (seedling)
- AT5G41020, myb family transcription factor: ChIP-seq (seedling)
- GDPD2 (AT5G41080), PLC-like phosphodiesterases superfamily protein: ChIP-seq (seedling)
- UVH1 (AT5G41150), Restriction endonuclease, type II-like superfamily protein: ChIP-seq (seedling)
- PUP12 (AT5G41160), purine permease 12: ChIP-seq (seedling)
- GSTT3 (AT5G41220), glutathione S-transferase THETA 3: ChIP-seq (seedling)
- AT5G41510, F-box and associated interaction domains-containing protein: ChIP-seq (seedling)
- BTI3 (AT5G41600), VIRB2-interacting protein 3: ChIP-seq (seedling)
- AT5G41612, ncRNA: ChIP-seq (seedling)
- AT5G41620, intracellular protein transporter USO1-like protein: ChIP-seq (seedling)
- AT5G41670, 6-phosphogluconate dehydrogenase family protein: ChIP-seq (seedling)
- AT5G41690, RNA-binding (RRM/RBD/RNP motifs) family protein: ChIP-seq (seedling)
- UBC8 (AT5G41700), ubiquitin conjugating enzyme 8: ChIP-seq (seedling)
- AT5G41740, Disease resistance protein (TIR-NBS-LRR class) family: ChIP-seq (seedling)
- AT5G41908, uncharacterized protein: ChIP-seq (seedling)
- MED10A (AT5G41910), Mediator complex, subunit Med10: ChIP-seq (seedling)
- AT5G41950, Tetratricopeptide repeat (TPR)-like superfamily protein: ChIP-seq (seedling)
- AT5G41960, zinc finger matrin-type protein: ChIP-seq (seedling)
- AT5G42000, ORMDL family protein: ChIP-seq (seedling)
- AT5G42053, uncharacterized protein: ChIP-seq (seedling)
- AT5G42060, DEK, chromatin associated protein: ChIP-seq (seedling)
- AT5G42092, ncRNA: ChIP-seq (seedling)
- VAR1 (AT5G42270), FtsH extracellular protease family: ChIP-seq (seedling)
- AT5G42290, transcription activator-like protein: ChIP-seq (seedling)
- AT5G42470, BRCA1-A complex subunit BRE-like protein: ChIP-seq (seedling)
- AT5G42530, uncharacterized protein: ChIP-seq (seedling)
- AOS (AT5G42650), allene oxide synthase: ChIP-seq (seedling)
- AT5G42670, Agenet domain-containing protein: ChIP-seq (seedling)
- AT5G42700, AP2/B3-like transcriptional factor family protein: ChIP-seq (seedling)
- BKI1 (AT5G42750), BRI1 kinase inhibitor 1: ChIP-seq (seedling)
- HB27 (AT5G42780), homeobox protein 27: ChIP-seq (seedling)
- DFR (AT5G42800), dihydroflavonol 4-reductase: ChIP-seq (seedling)
- AT5G42880, WEAK CHLOROPLAST MOVEMENT UNDER BLUE LIGHT-like protein (DUF827): ChIP-seq (seedling)
- AT5G42895, ECA1 gametogenesis related family protein: ChIP-seq (seedling)
- AT5G42940, RING/U-box superfamily protein: ChIP-seq (seedling)
- AT5G42960, outer envelope pore 24B-like protein: ChIP-seq (seedling)
- CYCA3;1 (AT5G43080), Cyclin A3;1: ChIP-seq (seedling)
- QWRF9 (AT5G43160), QWRF motif protein (DUF566): ChIP-seq (seedling)
- AT5G43211, uncharacterized protein: ChIP-seq (seedling)
- AT5G43440, 2-oxoglutarate (2OG) and Fe(II)-dependent oxygenase superfamily protein: ChIP-seq (seedling)
- AT5G43570, Serine protease inhibitor, potato inhibitor I-type family protein: ChIP-seq (seedling)
- TZP (AT5G43630), zinc knuckle (CCHC-type) family protein: ChIP-seq (seedling)
- AT5G43740, Disease resistance protein (CC-NBS-LRR class) family: ChIP-seq (seedling)
- AGO10 (AT5G43810), Stabilizer of iron transporter SufD / Polynucleotidyl transferase: ChIP-seq (seedling)
- MYA2 (AT5G43900), myosin 2: ChIP-seq (seedling)
- AT5G44010, fanconi anemia group F protein (FANCF): ChIP-seq (seedling)
- AT5G44040, eisosome SEG2-like protein: ChIP-seq (seedling)
- ABCI21 (AT5G44110), P-loop containing nucleoside triphosphate hydrolases superfamily protein: ChIP-seq (seedling)
- AT5G44283, tRNA-Lys: ChIP-seq (seedling)
- AT5G44320, Eukaryotic translation initiation factor 3 subunit 7 (eIF-3): ChIP-seq (seedling)
- AT5G44400, FAD-binding Berberine family protein: ChIP-seq (seedling)
- AT5G44590, S-adenosyl-L-methionine-dependent methyltransferases superfamily protein: ChIP-seq (seedling)
- MCM6 (AT5G44635), minichromosome maintenance (MCM2/3/5) family protein: ChIP-seq (seedling)
- CHR4 (AT5G44800), chromatin remodeling 4: ChIP-seq (seedling)
- AT5G44990, Glutathione S-transferase family protein: ChIP-seq (seedling)
- DSS1(V) (AT5G45010), DSS1 homolog on chromosome V: ChIP-seq (seedling)
- TTR1 (AT5G45050), Disease resistance protein (TIR-NBS-LRR class): ChIP-seq (seedling)
- AT5G45060, Disease resistance protein (TIR-NBS-LRR class) family: ChIP-seq (seedling)
- DCP5-L (AT5G45330), decapping 5-like protein: ChIP-seq (seedling)
- AT5G45410, zinc finger B-box protein: ChIP-seq (seedling)
- AT5G45469, uncharacterized protein: ChIP-seq (seedling)
- AT5G45660, adenine phosphoribosyltransferase: ChIP-seq (seedling)
- FKBP13 (AT5G45680), FK506-binding protein 13: ChIP-seq (seedling)
- AT5G45730, Cysteine/Histidine-rich C1 domain family protein: ChIP-seq (seedling)
- RABA1c (AT5G45750), RAB GTPase homolog A1C: ChIP-seq (seedling)
- AT5G45775, Ribosomal L5P family protein: ChIP-seq (seedling)
- AT5G45790, Ubiquitin carboxyl-terminal hydrolase family protein: ChIP-seq (seedling)
- PYL12 (AT5G45870), PYR1-like 12: ChIP-seq (seedling)
- APG7 (AT5G45900), ThiF family protein: ChIP-seq (seedling)
- AT5G46020, 28 kDa heat/acid-stable phosphoprotein-like protein: ChIP-seq (seedling)
- MCM3 (AT5G46280), Minichromosome maintenance (MCM2/3/5) family protein: ChIP-seq (seedling)
- AT5G46440, PPR containing-like protein: ChIP-seq (seedling)
- AT5G46450, Disease resistance protein (TIR-NBS-LRR class) family: ChIP-seq (seedling)
- AT5G46460, Pentatricopeptide repeat (PPR) superfamily protein: ChIP-seq (seedling)
- RPS6 (AT5G46470), disease resistance protein (TIR-NBS-LRR class) family: ChIP-seq (seedling)
- AT5G46490, Disease resistance protein (TIR-NBS-LRR class) family: ChIP-seq (seedling)
- bHLH071 (AT5G46690), beta HLH protein 71: ChIP-seq (seedling)
- AT5G47170, uncharacterized protein: ChIP-seq (seedling)
- ERF5 (AT5G47230), ethylene responsive element binding factor 5: ChIP-seq (seedling)
- AT5G47360, Tetratricopeptide repeat (TPR)-like superfamily protein: ChIP-seq (seedling)
- AT5G47400, sphingomyelin phosphodiesterase: ChIP-seq (seedling)
- ASG7 (AT5G47580), uncharacterized protein: ChIP-seq (seedling)
- AT5G47600, HSP20-like chaperones superfamily protein: ChIP-seq (seedling)
- NF-YB2 (AT5G47640), nuclear factor Y, subunit B2: ChIP-seq (seedling)
- AT5G47740, Adenine nucleotide alpha hydrolases-like superfamily protein: ChIP-seq (seedling)
- FPS1 (AT5G47770), farnesyl diphosphate synthase 1: ChIP-seq (seedling)
- FRA1 (AT5G47820), P-loop containing nucleoside triphosphate hydrolases superfamily protein: ChIP-seq (seedling)
- AT5G47860, Gut esterase (DUF1350): ChIP-seq (seedling)
- AT5G47930, Zinc-binding ribosomal protein family protein: ChIP-seq (seedling)
- GFA2 (AT5G48030), gametophytic factor 2: ChIP-seq (seedling)
- AT5G48240, Rrp15p protein: ChIP-seq (seedling)
- AT5G48335, uncharacterized protein: ChIP-seq (seedling)
- AT5G48640, Cyclin family protein: ChIP-seq (seedling)
- AT5G48680, Sterile alpha motif (SAM) domain-containing protein: ChIP-seq (seedling)
- AT5G48760, Ribosomal protein L13 family protein: ChIP-seq (seedling)
- AT5G48775, ncRNA: ChIP-seq (seedling)
- AT5G48780, disease resistance protein (TIR-NBS class): ChIP-seq (seedling)
- AT5G48835, tRNA-Met: ChIP-seq (seedling)
- LPA66 (AT5G48910), Pentatricopeptide repeat (PPR) superfamily protein: ChIP-seq (seedling)
- TED7 (AT5G48920), tracheary element differentiation-related 7: ChIP-seq (seedling)
- AT5G49220, hypothetical protein (DUF789): ChIP-seq (seedling)
- AT5G49435, tRNA-His: ChIP-seq (seedling)
- AT5G49500, Signal recognition particle, SRP54 subunit protein: ChIP-seq (seedling)
- PFD3 (AT5G49510), prefoldin 3: ChIP-seq (seedling)
- WRKY48 (AT5G49520), WRKY DNA-binding protein 48: ChIP-seq (seedling)
- BLOS2 (AT5G49550), biogenesis of lysosome organelles complex 1 subunit-like protein: ChIP-seq (seedling)
- AT5G49555, FAD/NAD(P)-binding oxidoreductase family protein: ChIP-seq (seedling)
- AT5G49600, plant/protein (Protein of unknown function, DUF538): ChIP-seq (seedling)
- AT5G49700, Putative AT-hook DNA-binding family protein: ChIP-seq (seedling)
- AT5G49800, Polyketide cyclase/dehydrase and lipid transport superfamily protein: ChIP-seq (seedling)
- EXO84B (AT5G49830), exocyst complex component 84B: ChIP-seq (seedling)
- AT5G49840, ATP-dependent Clp protease: ChIP-seq (seedling)
- AT5G50000, Protein kinase superfamily protein: ChIP-seq (seedling)
- AT5G50090, D-ribose-binding periplasmic protein: ChIP-seq (seedling)
- CP31B (AT5G50250), chloroplast RNA-binding protein 31B: ChIP-seq (seedling)
- AT5G50310, Galactose oxidase/kelch repeat superfamily protein: ChIP-seq (seedling)
- EXO70F1 (AT5G50380), exocyst subunit exo70 family protein F1: ChIP-seq (seedling)
- UBC33 (AT5G50430), ubiquitin-conjugating enzyme 33: ChIP-seq (seedling)
- AT5G50780, Histidine kinase-, DNA gyrase B-, and HSP90-like ATPase family protein: ChIP-seq (seedling)
- AT5G50880: ChIP-seq (seedling)
- CLPC1 (AT5G50920), CLPC homologue 1: ChIP-seq (seedling)
- NBP35 (AT5G50960), nucleotide binding protein 35: ChIP-seq (seedling)
- AT5G51220, ubiquinol-cytochrome C chaperone family protein: ChIP-seq (seedling)
- AT5G51270, U-box domain-containing protein kinase family protein: ChIP-seq (seedling)
- ACD5 (AT5G51290), Diacylglycerol kinase family protein: ChIP-seq (seedling)
- MOL1 (AT5G51350), Leucine-rich repeat transmembrane protein kinase family protein: ChIP-seq (seedling)
- AT5G51440, HSP20-like chaperones superfamily protein: ChIP-seq (seedling)
- PBS2 (AT5G51700), cysteine and histidine-rich domain-containing protein RAR1: ChIP-seq (seedling)
- AT5G51730, RNA-binding (RRM/RBD/RNP motifs) family protein: ChIP-seq (seedling)
- AHG1 (AT5G51760), Protein phosphatase 2C family protein: ChIP-seq (seedling)
- AT5G51880, 2-oxoglutarate (2OG) and Fe(II)-dependent oxygenase superfamily protein: ChIP-seq (seedling)
- AT5G51900, Cytochrome P450 family protein: ChIP-seq (seedling)
- NRPB6A (AT5G51940), RNA polymerase Rpb6: ChIP-seq (seedling)
- AT5G51960, complex 1 protein, LYR family protein: ChIP-seq (seedling)
- AT5G52180, transmembrane protein 161AB protein: ChIP-seq (seedling)
- I-2 (AT5G52200), phosphoprotein phosphatase inhibitor: ChIP-seq (seedling)
- GB1 (AT5G52210), GTP-binding protein 1: ChIP-seq (seedling)
- EDA41 (AT5G52460), FBD, F-box and Leucine Rich Repeat domains containing protein: ChIP-seq (seedling)
- FIB1 (AT5G52470), fibrillarin 1: ChIP-seq (seedling)
- AT5G52530, dentin sialophosphoprotein-like protein: ChIP-seq (seedling)
- AT5G52550, stress response NST1-like protein: ChIP-seq (seedling)
- AT5G52552: ChIP-seq (seedling)
- USP (AT5G52560), UDP-sugar pyrophosphorylase: ChIP-seq (seedling)
- BETA-OHASE 2 (AT5G52570), beta-carotene hydroxylase 2: ChIP-seq (seedling)
- AT5G52620, F-box associated ubiquitination effector family protein: ChIP-seq (seedling)
- MEF1 (AT5G52630), mitochondrial RNAediting factor 1: ChIP-seq (seedling)
- HSP90.1 (AT5G52640), heat shock-like protein: ChIP-seq (seedling)
- AT5G52750, Heavy metal transport/detoxification superfamily protein: ChIP-seq (seedling)
- AT5G52810, NAD(P)-binding Rossmann-fold superfamily protein: ChIP-seq (seedling)
- AT5G52820, WD-40 repeat family protein / notchless protein: ChIP-seq (seedling)
- WRKY27 (AT5G52830), WRKY DNA-binding protein 27: ChIP-seq (seedling)
- AT5G52950, LIM domain protein: ChIP-seq (seedling)
- AT5G52960, tRNA dimethylallyltransferase: ChIP-seq (seedling)
- AT5G52970, thylakoid lumen 15.0 kDa protein: ChIP-seq (seedling)
- TAP46 (AT5G53000), 2A phosphatase associated protein of 46 kD: ChIP-seq (seedling)
- AT5G53080, Tetratricopeptide repeat (TPR)-like superfamily protein: ChIP-seq (seedling)
- TRY (AT5G53200), Homeodomain-like superfamily protein: ChIP-seq (seedling)
- AT5G53270, Seed maturation protein: ChIP-seq (seedling)
- PDV1 (AT5G53280), plastid division1: ChIP-seq (seedling)
- CRF3 (AT5G53290), cytokinin response factor 3: ChIP-seq (seedling)
- UBC10 (AT5G53300), ubiquitin-conjugating enzyme 10: ChIP-seq (seedling)
- BOB1 (AT5G53400), HSP20-like chaperones superfamily protein: ChIP-seq (seedling)
- SDG29 (AT5G53430), SET domain group 29: ChIP-seq (seedling)
- ACBP1 (AT5G53470), acyl-CoA binding protein 1: ChIP-seq (seedling)
- VPS26A (AT5G53530), vacuolar protein sorting 26A: ChIP-seq (seedling)
- AT5G53570, Ypt/Rab-GAP domain of gyp1p superfamily protein: ChIP-seq (seedling)
- AT5G53620, RNA polymerase II degradation factor: ChIP-seq (seedling)
- AT5G53810, O-methyltransferase family protein: ChIP-seq (seedling)
- AT5G53820, Late embryogenesis abundant protein (LEA) family protein: ChIP-seq (seedling)
- U3B (AT5G53902), ncRNA: ChIP-seq (seedling)
- AT5G53905, prolamin-like protein: ChIP-seq (seedling)
- AT5G53990, UDP-Glycosyltransferase superfamily protein: ChIP-seq (seedling)
- THE1 (AT5G54380), protein kinase family protein: ChIP-seq (seedling)
- PHOS32 (AT5G54430), Adenine nucleotide alpha hydrolases-like superfamily protein: ChIP-seq (seedling)
- CLUB (AT5G54440): ChIP-seq (seedling)
- AT5G54450, hypothetical protein (DUF295): ChIP-seq (seedling)
- AT5G54569, ncRNA: ChIP-seq (seedling)
- ANK (AT5G54610), ankyrin: ChIP-seq (seedling)
- RAT5 (AT5G54640), Histone superfamily protein: ChIP-seq (seedling)
- SGP1 (AT5G54840), Ras-related small GTP-binding family protein: ChIP-seq (seedling)
- PDC2 (AT5G54960), pyruvate decarboxylase-2: ChIP-seq (seedling)
- AT5G54970, uncharacterized protein: ChIP-seq (seedling)
- AT5G55040, DNA-binding bromodomain-containing protein: ChIP-seq (seedling)
- AT5G55125, Ribosomal protein L31: ChIP-seq (seedling)
- RAN3 (AT5G55190), RAN GTPase 3: ChIP-seq (seedling)
- MAP65-1 (AT5G55230), microtubule-associated proteins 65-1: ChIP-seq (seedling)
- TOP1BETA (AT5G55310), DNA topoisomerase 1 beta: ChIP-seq (seedling)
- XYLT (AT5G55500), beta-1,2-xylosyltransferase: ChIP-seq (seedling)
- AT5G55580, Mitochondrial transcription termination factor family protein: ChIP-seq (seedling)
- CRR21 (AT5G55740), Tetratricopeptide repeat (TPR)-like superfamily protein: ChIP-seq (seedling)
- NMNAT (AT5G55810), nicotinate/nicotinamide mononucleotide adenyltransferase: ChIP-seq (seedling)
- MIR156h (AT5G55835), ncRNA: ChIP-seq (seedling)
- AT5G55840, PPR superfamily protein: ChIP-seq (seedling)
- NOI (AT5G55850), RPM1-interacting protein 4 (RIN4) family protein: ChIP-seq (seedling)
- OLI2 (AT5G55920), S-adenosyl-L-methionine-dependent methyltransferases superfamily protein: ChIP-seq (seedling)
- HSP81-2 (AT5G56030), heat shock protein 81-2: ChIP-seq (seedling)
- AT5G56100, glycine-rich protein / oleosin: ChIP-seq (seedling)
- AT5G56140, RNA-binding KH domain-containing protein: ChIP-seq (seedling)
- AT5G56160, Sec14p-like phosphatidylinositol transfer family protein: ChIP-seq (seedling)
- WIP2 (AT5G56210), WPP domain interacting protein 2: ChIP-seq (seedling)
- AT5G56260, Ribonuclease E inhibitor RraA/Dimethylmenaquinone methyltransferase: ChIP-seq (seedling)
- AT5G56380, F-box/RNI-like/FBD-like domains-containing protein: ChIP-seq (seedling)
- AT5G56670, Ribosomal protein S30 family protein: ChIP-seq (seedling)
- SYNC1 (AT5G56680), Class II aminoacyl-tRNA and biotin synthetases superfamily protein: ChIP-seq (seedling)
- AT5G56730, Insulinase (Peptidase family M16) protein: ChIP-seq (seedling)
- EMB1789 (AT5G56930), CCCH-type zinc finger family protein: ChIP-seq (seedling)
- NAP1;3 (AT5G56950), nucleosome assembly protein 1;3: ChIP-seq (seedling)
- LUT2 (AT5G57030), Lycopene beta/epsilon cyclase protein: ChIP-seq (seedling)
- AT5G57080, uncharacterized protein: ChIP-seq (seedling)
- AT5G57120, nucleolar/coiled-body phosphoprotein: ChIP-seq (seedling)
- ATLIG4 (AT5G57160), DNA ligase IV: ChIP-seq (seedling)
- CIA2 (AT5G57180), chloroplast import apparatus 2: ChIP-seq (seedling)
- IAA33 (AT5G57420), indole-3-acetic acid inducible 33: ChIP-seq (seedling)
- GS1 (AT5G57440), Haloacid dehalogenase-like hydrolase (HAD) superfamily protein: ChIP-seq (seedling)
- ZFP2 (AT5G57520), zinc finger protein 2: ChIP-seq (seedling)
- XTH25 (AT5G57550), xyloglucan endotransglucosylase/hydrolase 25: ChIP-seq (seedling)
- AT5G57610, kinase superfamily with octicosapeptide/Phox/Bem1p domain-containing protein: ChIP-seq (seedling)
- AT5G57655, xylose isomerase family protein: ChIP-seq (seedling)
- AT5G57720, AP2/B3-like transcriptional factor family protein: ChIP-seq (seedling)
- AT5G57820, zinc ion binding protein: ChIP-seq (seedling)
- ADCL (AT5G57850), D-aminoacid aminotransferase-like PLP-dependent enzymes superfamily protein: ChIP-seq (seedling)
- AT5G57860, Ubiquitin-like superfamily protein: ChIP-seq (seedling)
- AT5G57890, Glutamine amidotransferase type 1 family protein: ChIP-seq (seedling)
- AT5G57970, DNA glycosylase superfamily protein: ChIP-seq (seedling)
- FIP1[V] (AT5G58040), FIP1[V]-like protein: ChIP-seq (seedling)
- AT5G58120, Disease resistance protein (TIR-NBS-LRR class) family: ChIP-seq (seedling)
- PHOT2 (AT5G58140), phototropin 2: ChIP-seq (seedling)
- AT5G58160, actin binding protein: ChIP-seq (seedling)
- AT5G58280, AP2/B3-like transcriptional factor family protein: ChIP-seq (seedling)
- AT5G58410, HEAT/U-box domain-containing protein: ChIP-seq (seedling)
- AT5G58420, Ribosomal protein S4 (RPS4A) family protein: ChIP-seq (seedling)
- EXO70B1 (AT5G58430), exocyst subunit exo70 family protein B1: ChIP-seq (seedling)
- AT5G58480, O-Glycosyl hydrolases family 17 protein: ChIP-seq (seedling)
- AT5G58490, NAD(P)-binding Rossmann-fold superfamily protein: ChIP-seq (seedling)
- AT5G58610, PHD finger transcription factor: ChIP-seq (seedling)
- PSY1 (AT5G58650), plant peptide containing sulfated tyrosine 1: ChIP-seq (seedling)
- PLC4 (AT5G58700), phosphatidylinositol-speciwc phospholipase C4: ChIP-seq (seedling)
- AT5G58750, NAD(P)-binding Rossmann-fold superfamily protein: ChIP-seq (seedling)
- AT5G58790, uncharacterized protein: ChIP-seq (seedling)
- ftsh9 (AT5G58870), FTSH protease 9: ChIP-seq (seedling)
- CRCK1 (AT5G58940), calmodulin-binding receptor-like cytoplasmic kinase 1: ChIP-seq (seedling)
- AT5G58980, Neutral/alkaline non-lysosomal ceramidase: ChIP-seq (seedling)
- AT5G58990, 28S ribosomal S34 protein: ChIP-seq (seedling)
- RABA2D (AT5G59150), RAB GTPase homolog A2D: ChIP-seq (seedling)
- MBD6 (AT5G59380), methyl-CPG-binding domain 6: ChIP-seq (seedling)
- AT5G59385, tRNA-Gly: ChIP-seq (seedling)
- AT5G59460, scarecrow-like transcription factor 11 (SCL11): ChIP-seq (seedling)
- AT5G59470, Mannose-P-dolichol utilization defect 1 protein: ChIP-seq (seedling)
- AT5G59500, protein C-terminal S-isoprenylcysteine carboxyl O-methyltransferase: ChIP-seq (seedling)
- ZIP2 (AT5G59520), ZRT/IRT-like protein 2: ChIP-seq (seedling)
- AT5G59530, 2-oxoglutarate (2OG) and Fe(II)-dependent oxygenase superfamily protein: ChIP-seq (seedling)
- RDUF2 (AT5G59550), zinc finger (C3HC4-type RING finger) family protein: ChIP-seq (seedling)
- BOA (AT5G59570), Homeodomain-like superfamily protein: ChIP-seq (seedling)
- VIP2 (AT5G59710), VIRE2 interacting protein 2: ChIP-seq (seedling)
- HSP18.2 (AT5G59720), heat shock protein 18.2: ChIP-seq (seedling)
- AT5G59732, ncRNA: ChIP-seq (seedling)
- RIBA3 (AT5G59750), monofunctional riboflavin biosynthesis protein RIBA 3: ChIP-seq (seedling)
- AT5G59830, DNA-binding protein: ChIP-seq (seedling)
- AT5G59850, Ribosomal protein S8 family protein: ChIP-seq (seedling)
- AT5G59860, RNA-binding (RRM/RBD/RNP motifs) family protein: ChIP-seq (seedling)
- HTA6 (AT5G59870), histone H2A 6: ChIP-seq (seedling)
- AT5G60030, uncharacterized protein: ChIP-seq (seedling)
- NRPC1 (AT5G60040), nuclear RNA polymerase C1: ChIP-seq (seedling)
- PRR3 (AT5G60100), pseudo-response regulator 3: ChIP-seq (seedling)
- AT5G60142, AP2/B3-like transcriptional factor family protein: ChIP-seq (seedling)
- AT5G60270, Concanavalin A-like lectin protein kinase family protein: ChIP-seq (seedling)
- ALP (AT5G60360), aleurain-like protease: ChIP-seq (seedling)
- SIZ1 (AT5G60410), DNA-binding protein with MIZ/SP-RING zinc finger, PHD-finger and SAP domain-containing protein: ChIP-seq (seedling)
- GPAT9 (AT5G60620), glycerol-3-phosphate acyltransferase 9: ChIP-seq (seedling)
- AT5G60670, Ribosomal protein L11 family protein: ChIP-seq (seedling)
- ABCF1 (AT5G60790), ABC transporter family protein: ChIP-seq (seedling)
- MYB34 (AT5G60890), myb domain protein 34: ChIP-seq (seedling)
- RPA70D (AT5G61000), Replication factor-A protein 1-like protein: ChIP-seq (seedling)
- EXO70E2 (AT5G61010), exocyst subunit exo70 family protein E2: ChIP-seq (seedling)
- ECT3 (AT5G61020), evolutionarily conserved C-terminal region 3: ChIP-seq (seedling)
- AT5G61050, histone deacetylase-related / HD-like protein: ChIP-seq (seedling)
- HDA18 (AT5G61070), histone deacetylase of the RPD3/HDA1 superfamily 18: ChIP-seq (seedling)
- AT5G61140, U5 small nuclear ribonucleoprotein helicase: ChIP-seq (seedling)
- AACT1 (AT5G61160), anthocyanin 5-aromatic acyltransferase 1: ChIP-seq (seedling)
- PIF7 (AT5G61270), phytochrome-interacting factor7: ChIP-seq (seedling)
- AT5G61280, Remorin family protein: ChIP-seq (seedling)
- AT5G61300, uncharacterized protein: ChIP-seq (seedling)
- AT5G61345, tRNA-Lys: ChIP-seq (seedling)
- AT5G61370, Pentatricopeptide repeat (PPR) superfamily protein: ChIP-seq (seedling)
- AT5G61490, uncharacterized protein: ChIP-seq (seedling)
- AT5G61495, uncharacterized protein: ChIP-seq (seedling)
- CNX1 (AT5G61790), calnexin 1: ChIP-seq (seedling)
- APC1 (AT5G61810), Mitochondrial substrate carrier family protein: ChIP-seq (seedling)
- GUT1 (AT5G61840), Exostosin family protein: ChIP-seq (seedling)
- APO3 (AT5G61930), APO RNA-binding protein (DUF794): ChIP-seq (seedling)
- AT5G61940, Ubiquitin carboxyl-terminal hydrolase-related protein: ChIP-seq (seedling)
- OXA1 (AT5G62050), inner membrane OXA1-like protein: ChIP-seq (seedling)
- AT5G62060, F-box and associated interaction domains-containing protein: ChIP-seq (seedling)
- AT5G62065, Bifunctional inhibitor/lipid-transfer protein/seed storage 2S albumin superfamily protein: ChIP-seq (seedling)
- AT5G62200, Embryo-specific protein 3, (ATS3): ChIP-seq (seedling)
- ERL1 (AT5G62230), ERECTA-like 1: ChIP-seq (seedling)
- AT5G62290, nucleotide-sensitive chloride conductance regulator (ICln) family protein: ChIP-seq (seedling)
- AT5G62360, Plant invertase/pectin methylesterase inhibitor superfamily protein: ChIP-seq (seedling)
- SRO5 (AT5G62520), uncharacterized protein: ChIP-seq (seedling)
- UBC3 (AT5G62540), ubiquitin-conjugating enzyme 3: ChIP-seq (seedling)
- AT5G62610, basic helix-loop-helix (bHLH) DNA-binding superfamily protein: ChIP-seq (seedling)
- AT5G62660, F-box and associated interaction domains-containing protein: ChIP-seq (seedling)
- PEX14 (AT5G62810), peroxin 14: ChIP-seq (seedling)
- AT5G62950, RNA polymerase II, Rpb4, core protein: ChIP-seq (seedling)
- AT5G62998, uncharacterized protein: ChIP-seq (seedling)
- AT5G63000, Mitochondrial import inner membrane translocase subunit Tim17/Tim22/Tim23 family protein: ChIP-seq (seedling)
- AT5G63010, Transducin/WD40 repeat-like superfamily protein: ChIP-seq (seedling)
- AT5G63100, S-adenosyl-L-methionine-dependent methyltransferases superfamily protein: ChIP-seq (seedling)
- AT5G63130, Octicosapeptide/Phox/Bem1p family protein: ChIP-seq (seedling)
- BT1 (AT5G63160), BTB and TAZ domain protein 1: ChIP-seq (seedling)
- AT5G63195, ncRNA: ChIP-seq (seedling)
- AT5G63200, tetratricopeptide repeat (TPR)-containing protein: ChIP-seq (seedling)
- AT5G63290, Radical SAM superfamily protein: ChIP-seq (seedling)
- AT5G63300, Ribosomal protein S21 family protein: ChIP-seq (seedling)
- NDPK2 (AT5G63310), nucleoside diphosphate kinase 2: ChIP-seq (seedling)
- AT5G63340, uncharacterized protein: ChIP-seq (seedling)
- AT5G63480, mediator of RNA polymerase II transcription subunit: ChIP-seq (seedling)
- ARI13 (AT5G63750), RING/U-box superfamily protein: ChIP-seq (seedling)
- DGK2 (AT5G63770), diacylglycerol kinase 2: ChIP-seq (seedling)
- AT5G63830, HIT-type Zinc finger family protein: ChIP-seq (seedling)
- RSW3 (AT5G63840), Glycosyl hydrolases family 31 protein: ChIP-seq (seedling)
- PP7 (AT5G63870), serine/threonine phosphatase 7: ChIP-seq (seedling)
- FCLY (AT5G63910), farnesylcysteine lyase: ChIP-seq (seedling)
- TOP3A (AT5G63920), topoisomerase 3alpha: ChIP-seq (seedling)
- AT5G64090, hyccin: ChIP-seq (seedling)
- AT5G64130, cAMP-regulated phosphoprotein 19-related protein: ChIP-seq (seedling)
- AOX2 (AT5G64210), alternative oxidase 2: ChIP-seq (seedling)
- AT5G64250, Aldolase-type TIM barrel family protein: ChIP-seq (seedling)
- AT5G64401, uncharacterized protein: ChIP-seq (seedling)
- AT5G64490, ARM repeat superfamily protein: ChIP-seq (seedling)
- AT5G64500, Major facilitator superfamily protein: ChIP-seq (seedling)
- TIN1 (AT5G64510), tunicamycin induced protein: ChIP-seq (seedling)
- AT5G64540, mucin-like protein: ChIP-seq (seedling)
- EMB3144 (AT5G64580), AAA-type ATPase family protein: ChIP-seq (seedling)
- AT5G64590, NYN domain protein: ChIP-seq (seedling)
- FAS2 (AT5G64630), Transducin/WD40 repeat-like superfamily protein: ChIP-seq (seedling)
- AT5G64640, Plant invertase/pectin methylesterase inhibitor superfamily: ChIP-seq (seedling)
- RPN5B (AT5G64760), regulatory particle non-ATPase subunit 5B: ChIP-seq (seedling)
- LIP1 (AT5G64813), lipoic acid synthase 1: ChIP-seq (seedling)
- ASN2 (AT5G65010), asparagine synthetase 2: ChIP-seq (seedling)
- MAF5 (AT5G65080), K-box region/MADS-box transcription factor family protein: ChIP-seq (seedling)
- ACX2 (AT5G65110), acyl-CoA oxidase 2: ChIP-seq (seedling)
- PLAT3 (AT5G65158), Lipase/lipooxygenase, PLAT/LH2 family protein: ChIP-seq (seedling)
- AT5G65207, uncharacterized protein: ChIP-seq (seedling)
- AT5G65440, uncharacterized protein: ChIP-seq (seedling)
- AT5G65445, tRNA-Ser: ChIP-seq (seedling)
- UBP17 (AT5G65450), ubiquitin-specific protease 17: ChIP-seq (seedling)
- AT5G65560, Pentatricopeptide repeat (PPR) superfamily protein: ChIP-seq (seedling)
- IAA9 (AT5G65670), indole-3-acetic acid inducible 9: ChIP-seq (seedling)
- AT5G65760, Serine carboxypeptidase S28 family protein: ChIP-seq (seedling)
- CGR3 (AT5G65810), uncharacterized protein: ChIP-seq (seedling)
- AT5G65840, Thioredoxin superfamily protein: ChIP-seq (seedling)
- AT5G65860, ankyrin repeat family protein: ChIP-seq (seedling)
- AT5G65990, Transmembrane amino acid transporter family protein: ChIP-seq (seedling)
- AT5G66005, uncharacterized protein: ChIP-seq (seedling)
- AT5G66180, S-adenosyl-L-methionine-dependent methyltransferases superfamily protein: ChIP-seq (seedling)
- AT5G66290, uncharacterized protein: ChIP-seq (seedling)
- AT5G66330, Leucine-rich repeat (LRR) family protein: ChIP-seq (seedling)
- AT5G66480, bacteriophage N4 adsorption B protein: ChIP-seq (seedling)
- AT5G66500, Tetratricopeptide repeat (TPR)-like superfamily protein: ChIP-seq (seedling)
- AT5G66520, Tetratricopeptide repeat (TPR)-like superfamily protein: ChIP-seq (seedling)
- AT5G66530, Galactose mutarotase-like superfamily protein: ChIP-seq (seedling)
- AT5G66558, ncRNA: ChIP-seq (seedling)
- AT5G66568, tRNA-Ile: ChIP-seq (seedling)
- PSBO1 (AT5G66570), PS II oxygen-evolving complex 1: ChIP-seq (seedling)
- DAR7 (AT5G66610), DA1-related protein 7: ChIP-seq (seedling)
- DAR6 (AT5G66620), DA1-related protein 6: ChIP-seq (seedling)
- AT5G66631, Tetratricopeptide repeat (TPR)-like superfamily protein: ChIP-seq (seedling)
- AT5G66650, calcium uniporter (DUF607): ChIP-seq (seedling)
- AT5G66658, uncharacterized protein: ChIP-seq (seedling)
- AT5G66790, Protein kinase superfamily protein: ChIP-seq (seedling)
- AT5G66820, uncharacterized protein: ChIP-seq (seedling)
- AT5G66840, SAP domain-containing protein: ChIP-seq (seedling)
- AT5G66900, Disease resistance protein (CC-NBS-LRR class) family: ChIP-seq (seedling)
- RALFL34 (AT5G67070), ralf-like 34: ChIP-seq (seedling)
- ICU2 (AT5G67100), DNA-directed DNA polymerase: ChIP-seq (seedling)
- AT5G67140, F-box/RNI-like superfamily protein: ChIP-seq (seedling)
- AT5G67150, HXXXD-type acyl-transferase family protein: ChIP-seq (seedling)
- NRAMP4 (AT5G67330), natural resistance associated macrophage protein 4: ChIP-seq (seedling)
- CGLD27 (AT5G67370), DUF1230 family protein (DUF1230): ChIP-seq (seedling)
- AT5G67385, Phototropic-responsive NPH3 family protein: ChIP-seq (seedling)
- RHS19 (AT5G67400), root hair specific 19: ChIP-seq (seedling)
- AT5G67411, GRAS family transcription factor: ChIP-seq (seedling)
- LBD37 (AT5G67420), LOB domain-containing protein 37: ChIP-seq (seedling)
- NPY3 (AT5G67440), Phototropic-responsive NPH3 family protein: ChIP-seq (seedling)
- FH6 (AT5G67470), formin homolog 6: ChIP-seq (seedling)
- TRB2 (AT5G67580), Homeodomain-like/winged-helix DNA-binding family protein: ChIP-seq (seedling)
- WIH1 (AT5G67600), cysteine-rich TM module stress tolerance protein: ChIP-seq (seedling)
- psbK (ATCG00070), photosystem II protein K: ChIP-seq (seedling)
- ATCG00110: ChIP-seq (seedling)
- atpA (ATCG00120), ATP synthase CF1 alpha subunit: ChIP-seq (seedling)
- rps2 (ATCG00160), ribosomal protein S2: ChIP-seq (seedling)
- rpoC1 (ATCG00180), RNA polymerase beta' subunit: ChIP-seq (seedling)
- ATCG00320: ChIP-seq (seedling)
- rps14 (ATCG00330), pseudo: ChIP-seq (seedling)
- rps4 (ATCG00380), ribosomal protein S4: ChIP-seq (seedling)
- ATCG00460: ChIP-seq (seedling)
- ATCG00610: ChIP-seq (seedling)
- ATCG00620: ChIP-seq (seedling)
- psaJ (ATCG00630), photosystem I subunit IX: ChIP-seq (seedling)
- psbT (ATCG00690), photosystem II protein T: ChIP-seq (seedling)
- psbN (ATCG00700), photosystem II protein N: ChIP-seq (seedling)
- petB (ATCG00720), cytochrome b6: ChIP-seq (seedling)
- rps3 (ATCG00800), ribosomal protein S3: ChIP-seq (seedling)
- ndhD (ATCG01050), NADH dehydrogenase subunit 4: ChIP-seq (seedling)
- ATMG00020: ChIP-seq (seedling)
- ATMG00030: ChIP-seq (seedling)
- ATMG00050: ChIP-seq (seedling)
- ATMG00660: ChIP-seq (seedling)
- ATMG00665: ChIP-seq (seedling)
- ATMG00710: ChIP-seq (seedling)
- ATMG00720: ChIP-seq (seedling)
- ATMG01110: ChIP-seq (seedling)
- ATMG01220: ChIP-seq (seedling)
- ATMG01370: ChIP-seq (seedling)
- BET10 (AT3G01770), bromodomain and extraterminal domain protein 10: ChIP-seq (seedling), FunTFBS, motif, motif_CE, motif_DGF (seed coat)
- TPLATE (AT3G01780), ARM repeat superfamily protein: ChIP-seq (seedling), FunTFBS, motif, motif_CE, motif_DGF (seed coat)
- AP3 (AT3G54340), K-box region and MADS-box transcription factor family protein: ChIP-seq (seedling), literature
- PLE (AT5G51600), Microtubule associated protein (MAP65/ASE1) family protein: ChIP-seq (seedling), literature
- AP1 (AT1G69120), K-box region and MADS-box transcription factor family protein: ChIP-seq (seedling), literature, motif, motif_DGF (seed coat)
- AT1G10865, cytochrome C oxidase assembly factor: ChIP-seq (seedling), motif
- DRP5A (AT1G53140), Dynamin related protein 5A: ChIP-seq (seedling), motif
- AT1G58320, PLAC8 family protein: ChIP-seq (seedling), motif
- AT1G61065, 1,3-beta-glucan synthase component (DUF1218): ChIP-seq (seedling), motif
- AT1G64580, Pentatricopeptide repeat (PPR) superfamily protein: ChIP-seq (seedling), motif
- AT3G50040, uncharacterized protein: ChIP-seq (seedling), motif
- AT4G31136: ChIP-seq (seedling), motif
- ATE1 (AT5G05700), arginine-tRNA protein transferase 1: ChIP-seq (seedling), motif
- AT5G15060, Lateral organ boundaries (LOB) domain family protein: ChIP-seq (seedling), motif
- HBP5 (AT5G20140), SOUL heme-binding family protein: ChIP-seq (seedling), motif
- AT5G50330, Protein kinase superfamily protein: ChIP-seq (seedling), motif
- AT5G15175, tRNA-Val: ChIP-seq (seedling), motif, motif_CE
- HDK (AT5G20470), myosin: ChIP-seq (seedling), motif, motif_CE
- HAE (AT4G28490), Leucine-rich receptor-like protein kinase family protein: ChIP-seq (seedling), motif, motif_CE, motif_DGF (seed coat)
- AT5G02960, Ribosomal protein S12/S23 family protein: ChIP-seq (seedling), motif, motif_CE, motif_DGF (seed coat)
- AT5G02970, alpha/beta-Hydrolases superfamily protein: ChIP-seq (seedling), motif, motif_CE, motif_DGF (seed coat)
- SLK2 (AT5G62090), SEUSS-like 2: ChIP-seq (seedling), motif, motif_CE, motif_DGF (seed coat)
- NDL3 (AT2G19620), N-MYC downregulated-like 3: ChIP-seq (seedling), motif, motif_CE, motif_DGF (seedling)
- IAA19 (AT3G15540), indole-3-acetic acid inducible 19: ChIP-seq (seedling), motif, motif_CE, motif_DGF (seedling)
- AT4G27880, Protein with RING/U-box and TRAF-like domain: ChIP-seq (seedling), motif, motif_CE, motif_DGF (seedling)
- CRN (AT5G13290), Protein kinase superfamily protein: ChIP-seq (seedling), motif, motif_CE, motif_DGF (seedling)
- AT2G17060, Disease resistance protein (TIR-NBS-LRR class) family: ChIP-seq (seedling), motif, motif_DGF (root non hair)
- AT4G01270, RING/U-box superfamily protein: ChIP-seq (seedling), motif, motif_DGF (root non hair)
- UBC9 (AT4G27960), ubiquitin conjugating enzyme 9: ChIP-seq (seedling), motif, motif_DGF (root non hair)
- RID2 (AT5G57280), S-adenosyl-L-methionine-dependent methyltransferases superfamily protein: ChIP-seq (seedling), motif, motif_DGF (root non hair)
- DSI-1VOC (AT1G07645), dessication-induced 1VOC superfamily protein: ChIP-seq (seedling), motif, motif_DGF (seed coat)
- AT1G07660, Histone superfamily protein: ChIP-seq (seedling), motif, motif_DGF (seed coat)
- SR30 (AT1G09140), SERINE-ARGININE PROTEIN 30: ChIP-seq (seedling), motif, motif_DGF (seed coat)
- CAT8 (AT1G17120), cationic amino acid transporter 8: ChIP-seq (seedling), motif, motif_DGF (seed coat)
- SPX2 (AT2G26660), SPX domain-containing protein 2 (SPX2): ChIP-seq (seedling), motif, motif_DGF (seed coat)
- AT2G47610, Ribosomal protein L7Ae/L30e/S12e/Gadd45 family protein: ChIP-seq (seedling), motif, motif_DGF (seed coat)
- HYP1 (AT3G01100), hypothetical protein 1: ChIP-seq (seedling), motif, motif_DGF (seed coat)
- AT3G08810, Galactose oxidase/kelch repeat superfamily protein: ChIP-seq (seedling), motif, motif_DGF (seed coat)
- AT4G14600, Target SNARE coiled-coil domain protein: ChIP-seq (seedling), motif, motif_DGF (seed coat)
- PERK14 (AT4G32710), Protein kinase superfamily protein: ChIP-seq (seedling), motif, motif_DGF (seed coat)
- AT4G39380, TSL-kinase interacting-like protein: ChIP-seq (seedling), motif, motif_DGF (seed coat)
- AT5G02370, ATP binding microtubule motor family protein: ChIP-seq (seedling), motif, motif_DGF (seed coat)
- AT5G11880, Pyridoxal-dependent decarboxylase family protein: ChIP-seq (seedling), motif, motif_DGF (seed coat)
- AT5G28740, Tetratricopeptide repeat (TPR)-like superfamily protein: ChIP-seq (seedling), motif, motif_DGF (seed coat)
- CML37 (AT5G42380), calmodulin like 37: ChIP-seq (seedling), motif, motif_DGF (seed coat)
- SHI (AT5G66350), Lateral root primordium (LRP) protein-like protein: ChIP-seq (seedling), motif, motif_DGF (seed coat)
- AT1G01260, basic helix-loop-helix (bHLH) DNA-binding superfamily protein: ChIP-seq (seedling), motif, motif_DGF (seedling)
- PSAO (AT1G08380), photosystem I subunit O: ChIP-seq (seedling), motif, motif_DGF (seedling)
- AT1G08390, recQ-mediated instability-like protein: ChIP-seq (seedling), motif, motif_DGF (seedling)
- TPPE (AT2G22190), Haloacid dehalogenase-like hydrolase (HAD) superfamily protein: ChIP-seq (seedling), motif, motif_DGF (seedling)
- ChlAKR (AT2G37770), NAD(P)-linked oxidoreductase superfamily protein: ChIP-seq (seedling), motif, motif_DGF (seedling)
- AT3G50560, NAD(P)-binding Rossmann-fold superfamily protein: ChIP-seq (seedling), motif, motif_DGF (seedling)
- LOS4 (AT3G53110), P-loop containing nucleoside triphosphate hydrolases superfamily protein: ChIP-seq (seedling), motif, motif_DGF (seedling)
- AT4G05040, ankyrin repeat family protein: ChIP-seq (seedling), motif, motif_DGF (seedling)
- AT5G44600, S-adenosyl-L-methionine-dependent methyltransferases superfamily protein: ChIP-seq (seedling), motif, motif_DGF (seedling)
